Tranpsort, Inner Membrane in Escherichia coli ED1a
Subsystem of iECED1_1282, a genome-scale metabolic model of Escherichia coli ED1a. It holds 1 reaction and 1 gene.

reaction | equation | compartment | EC | gene rule | PMID
L-galactonate transport via proton symport (periplasm) | L-Galactonate [periplasm] + H+ [periplasm] -> L-Galactonate [cytosol] + H+ [cytosol] | several | - | ECED1_4667 | -